Caption: A proposed pathway for the biosynthesis of physalin B in Physalis angulata starting from 24-methylenecholesterol. (A) The structures of withanolide C and physalin B; (B) Proposed biosynthetic routes to physalin B and brassinolide. Biosyntheses of physalin B and brassinolide diverge at the level of 24-methylenecholesterol, which is channeled to the production of physalin B through withanolide via 24-methyldesmosterol under the activity of 24ISO, or of brassinolide via campesterol, catalyzed by SSR1.
Paper: RNAi of Sterol Δ24-Isomerase Implicated Its Involvement in Physalin Biosynthesis in Physalis angulata L. Jiao Yang, et al. Front Plant Sci. 2022;13:850711. PMC8931419, F1
Pathway figure: RNAi of Sterol Δ24-Isomerase Implicated Its Involvement in Physalin Biosynthesis in Physalis angulata L.
